A lipid-related gene of Mus musculus (LIPID MAPS Proteome Database).

EC Number: 1.11.1.9
Summary: This gene encodes a member of the glutathione peroxidase family. Glutathione peroxidases catalyze the reduction of a variety of hydroperoxides, using glutathione as a specific electron donor substrate. The mouse and the rat orthologs contain Cys, unlike their human counterpart, which is a selenoprotein containing Sec (selenocysteine) at its active site. Expression of this gene is restricted to embryos and adult olfactory epithelium. [provided by RefSeq, Jul 2008]
Catalytic Activity: 2 glutathione + H(2)O(2) = glutathione disulfide + 2 H(2)O.
Similarity: Belongs to the glutathione peroxidase family. {ECO:0000305}.
Subcellular Location: Secreted {ECO:0000250}.
KEGG pathways: Thyroid hormone synthesis
GO function: glutathione peroxidase activity (IEA)
GO process: response to oxidative stress (IEA)
GO component: extracellular region (IEA)
Domains: Glutathione peroxidase; Glutathione peroxidase active site; Glutathione peroxidase conserved site; Thioredoxin-like fold

Together, these records describe Gpx6, glutathione peroxidase 6 (Mus musculus).